Hemoglobin glutamer-256 (human) (USAN)
KEGG drug D06601
Also called: Polyheme (TN)

Efficacy:
Blood substitute (oxygen-carryng)

Comment:
Immediate replacement of lost oxygen-carrying capacity due to red blood cell loss

Cross-references:
CAS: 679404-95-6
PubChem: 47208252
